Regulon: LexA regulon
Species: Haemophilus parasuis SH0165
Database: RegPrecise 3
Biological process: SOS response
Effector: DNA damage
Regulator family: LexA
Regulator locus tag: HAPS_0014
Regulog: LexA - Pasteurellales
Regulator type: Transcription factor
Regulation mode: repressor
Size: 8 genes in 7 operons
Method: comparative genomics reconstruction; positions are relative to the first gene's start codon

Regulated operons:
- lexA. Sites: TACTGTATATAATGTCATAA at -50 (score 4.7); TTCTGTATATAAAGACAGTG at -28 (score 5.5). Genes: lexA (HAPS_0014): SOS-response repressor and protease LexA (EC 3.4.21.88).
- recN. Sites: TACTGTGTATAAAAACAGTG at -61 (score 5.7); TACTATATACTCATACAGTG at -40 (score 4.6). Genes: recN (HAPS_1355): DNA repair protein RecN.
- ssb. Site: AACTGTACAAAATATCAGTT at -191 (score 5.4). Genes: ssb (HAPS_0372): Single-stranded DNA-binding protein.
- uvrD. Site: CACTGTATAAAATCACATAA at -30 (score 4.9). Genes: uvrD (HAPS_1067): ATP-dependent DNA helicase II.
- impA. Sites: ACCTGTAAAAATTTACACTA at -102 (score 4.7); CACTGTGTGTTTAAACAGTA at -62 (score 5.3); AACTGTATAAACACACAGAT at -38 (score 5.5). Genes: impA (HAPS_2271): SOS-response transcriptional repressors (RecA-mediated autopeptidases).
- radA. Site: CCCTGTGCATTTACACAGTG at -67 (score 4.9). Genes: radA (HAPS_2014): DNA repair protein RadA.
- recA-recX. Site: AACTGTATGGTTAAACAGTA at -84 (score 5.3). Genes: recA (HAPS_1186): Recombinase A; recX (HAPS_1185): Regulatory protein RecX.
